Metabolic reprogramming by Dichloroacetic acid potentiates photodynamic therapy of human breast adenocarcinoma MCF-7 cells
Metabolic reprogramming by Dichloroacetic acid potentiates photodynamic therapy of human breast adenocarcinoma MCF-7 cells. Zeiyad Alkarakooly, et al. PLoS One. 2018;13(10):e0206182. PMC6198976, Fig 10

Possible mechanism of apoptosis in MCF-7 cancer cells is via immunogenic cell death signaling pathway involving mitochondrial damage, ROS production and ATP release (DAMPs).

Possible Homo sapiens genes, matched automatically to the figure's text: PDK2, PDK1, MMP11, MMP8, MMP9, PDK4, MMP7, TNFSF14, MMP12, MMP13, MMP10, MMP28, MMP24, MMP2, MMP3, MMP14, MMP23B, MMP20, PDK3, MMP27, MMP15, MMP21, MMP1, MMP19, MMP25, MMP17, MMP16
